coomassie Brilliant Blue
Mus musculus, Comparative Toxicogenomics Database, MeSH C004692

Coomassie Brilliant Blue results in decreased expression of mRNA:
- Bglap, P2rx7 (PMID 31702818)

Coomassie Brilliant Blue results in increased expression of protein:
- Fos (PMID 27466191)

Coomassie Brilliant Blue results in decreased activity of protein:
- P2rx7 (PMID 27466191)

Coomassie Brilliant Blue results in decreased expression of protein:
- P2rx7 (PMID 31702818)

Interactions in context:
- [celastrol co-treated with coomassie Brilliant Blue] inhibits the reaction [Acetaminophen results in increased expression of ADGRE1 protein] (PMID 28435131)
- coomassie Brilliant Blue inhibits the reaction [Acetaminophen results in increased expression of ADGRE1 protein] (PMID 28435131)
- coomassie Brilliant Blue inhibits the reaction [ALPL gene mutant form results in increased expression of SLC17A7 protein] (PMID 27466191)
- [celastrol co-treated with coomassie Brilliant Blue] inhibits the reaction [Acetaminophen results in increased expression of BAX protein] (PMID 28435131)
- coomassie Brilliant Blue inhibits the reaction [Acetaminophen results in increased expression of BAX protein] (PMID 28435131)
- coomassie Brilliant Blue affects the reaction [Glucose results in decreased expression of BGLAP mRNA] (PMID 31702818)
- P2RX7 protein affects the reaction [coomassie Brilliant Blue affects the reaction [Glucose results in decreased expression of BGLAP mRNA]] (PMID 31702818)
- P2RX7 protein affects the reaction [coomassie Brilliant Blue results in decreased expression of BGLAP mRNA] (PMID 31702818)
- coomassie Brilliant Blue inhibits the reaction [Indomethacin results in increased activity of CASP1 protein] (PMID 26349656)
- coomassie Brilliant Blue inhibits the reaction [Ovalbumin results in increased cleavage of CASP1 protein] (PMID 29545090)
- [Amphetamine co-treated with coomassie Brilliant Blue] results in increased expression of ENTPD1 mRNA (PMID 31729632)
- coomassie Brilliant Blue inhibits the reaction [Ovalbumin results in decreased expression of FOXP3 mRNA] (PMID 29545090)
- coomassie Brilliant Blue inhibits the reaction [Ovalbumin results in increased expression of GATA3 mRNA] (PMID 29545090)
- [coomassie Brilliant Blue co-treated with celastrol] inhibits the reaction [Acetaminophen results in increased activity of GPT protein] (PMID 28435131)
- coomassie Brilliant Blue inhibits the reaction [Acetaminophen results in increased activity of GPT protein] (PMID 28435131)
- coomassie Brilliant Blue inhibits the reaction [Ovalbumin results in increased expression of and results in increased secretion of HMGB1 protein] (PMID 29545090)
- [celastrol co-treated with coomassie Brilliant Blue] inhibits the reaction [Acetaminophen results in increased expression of IL10 protein] (PMID 28435131)
- [celastrol co-treated with coomassie Brilliant Blue] inhibits the reaction [Acetaminophen results in increased expression of IL17A protein] (PMID 28435131)
- coomassie Brilliant Blue inhibits the reaction [Indomethacin results in increased expression of IL1B protein] (PMID 26349656)
- coomassie Brilliant Blue inhibits the reaction [tcdA protein, Clostridium difficile results in increased expression of IL1B protein] (PMID 36157120)
- [celastrol co-treated with coomassie Brilliant Blue] inhibits the reaction [Acetaminophen results in increased expression of IL23A protein] (PMID 28435131)
- coomassie Brilliant Blue inhibits the reaction [Acetaminophen results in increased expression of IL23A protein] (PMID 28435131)
- coomassie Brilliant Blue inhibits the reaction [tcdA protein, Clostridium difficile results in increased expression of IL6 protein] (PMID 36157120)
- [celastrol co-treated with coomassie Brilliant Blue] inhibits the reaction [Acetaminophen results in increased activity of MPO protein] (PMID 28435131)
- coomassie Brilliant Blue inhibits the reaction [Acetaminophen results in increased activity of MPO protein] (PMID 28435131)
- coomassie Brilliant Blue inhibits the reaction [Ovalbumin results in increased expression of NLRP3 protein] (PMID 29545090)
- coomassie Brilliant Blue affects the reaction [Glucose results in decreased expression of P2RX7 mRNA] (PMID 31702818)
- coomassie Brilliant Blue affects the reaction [Glucose results in decreased expression of P2RX7 protein] (PMID 31702818)
- coomassie Brilliant Blue binds to and results in decreased activity of P2RX7 protein (PMID 23583883)
- coomassie Brilliant Blue inhibits the reaction [Adenosine Triphosphate results in increased activity of P2RX7 protein] (PMID 21638035)
- coomassie Brilliant Blue inhibits the reaction [Ovalbumin results in increased expression of P2RX7 protein] (PMID 29545090)
- coomassie Brilliant Blue inhibits the reaction [zinc chloride results in increased expression of PARP1 protein] (PMID 22253048)
- celastrol promotes the reaction [[coomassie Brilliant Blue co-treated with Acetaminophen] results in increased expression of PCNA protein] (PMID 28435131)
- [coomassie Brilliant Blue co-treated with Acetaminophen] results in increased expression of PCNA protein (PMID 28435131)
- coomassie Brilliant Blue inhibits the reaction [Ovalbumin results in increased expression of PYCARD protein] (PMID 29545090)
- [Amphetamine co-treated with coomassie Brilliant Blue] results in increased expression of RBFOX3 protein (PMID 31729632)
- coomassie Brilliant Blue inhibits the reaction [tcdA protein, Clostridium difficile results in increased expression of TNF protein] (PMID 36157120)

Effects on cell and tissue processes:
- [Amphetamine co-treated with coomassie Brilliant Blue] affects ADP metabolic process, in Serum (PMID 31729632)
- [[Amphetamine co-treated with coomassie Brilliant Blue] affects ADP metabolic process] which results in increased abundance of Adenosine Diphosphate, in Serum (PMID 31729632)
- [Amphetamine co-treated with coomassie Brilliant Blue] affects AMP metabolic process, in Serum (PMID 31729632)
- [[Amphetamine co-treated with coomassie Brilliant Blue] affects AMP metabolic process] which results in decreased abundance of Adenosine Monophosphate, in Serum (PMID 31729632)
- coomassie Brilliant Blue inhibits the reaction [3'-O-(4-benzoyl)benzoyladenosine 5'-triphosphate results in increased cell death], in Cerebellum, Astrocytes, Cells, Cultured (PMID 24101734)
- coomassie Brilliant Blue inhibits the reaction [Adenosine Triphosphate results in increased cell death], in Cerebellum, Astrocytes, Cells, Cultured (PMID 24101734)
- coomassie Brilliant Blue inhibits the reaction [1-palmitoyl-2-lysophosphatidylcholine promotes the reaction [[3'-O-(4-benzoyl)benzoyladenosine 5'-triphosphate affects cellular calcium ion homeostasis] which results in increased import of Calcium]], in Microglia, Cell Line, Transformed (PMID 17437542)
- coomassie Brilliant Blue inhibits the reaction [1-palmitoyl-2-lysophosphatidylcholine promotes the reaction [[3'-O-(4-benzoyl)benzoyladenosine 5'-triphosphate affects cellular calcium ion homeostasis] which results in increased import of Calcium]], in Microglia, Cells, Cultured (PMID 17437542)
- coomassie Brilliant Blue inhibits the reaction [1-palmitoyl-2-lysophosphatidylcholine promotes the reaction [[Adenosine Triphosphate affects cellular calcium ion homeostasis] which results in increased import of Calcium]], in Microglia, Cell Line, Transformed (PMID 17437542)
- coomassie Brilliant Blue inhibits the reaction [1-palmitoyl-2-lysophosphatidylcholine promotes the reaction [[Adenosine Triphosphate affects cellular calcium ion homeostasis] which results in increased import of Calcium]], in Microglia, Cells, Cultured (PMID 17437542)
- coomassie Brilliant Blue inhibits the reaction [[Amphetamine affects dopamine metabolic process] which results in increased abundance of 3,4-Dihydroxyphenylacetic Acid], in Hippocampus (PMID 31729632)
- coomassie Brilliant Blue inhibits the reaction [Adenosine Triphosphate results in increased gamma-aminobutyric acid secretion, neurotransmission], in Hippocampus (PMID 15640761)
- coomassie Brilliant Blue inhibits the reaction [Adenosine Triphosphate results in increased glutamate secretion, neurotransmission], in Hippocampus (PMID 15640761)
- [coomassie Brilliant Blue co-treated with celastrol] inhibits the reaction [Acetaminophen results in decreased glutathione biosynthetic process], in Liver (PMID 28435131)
- coomassie Brilliant Blue inhibits the reaction [Ovalbumin results in increased IgE immunoglobulin complex, circulating], in Serum (PMID 29545090)
- [celastrol co-treated with coomassie Brilliant Blue] inhibits the reaction [Acetaminophen results in increased lactate dehydrogenase activity], in Serum (PMID 28435131)
- coomassie Brilliant Blue inhibits the reaction [Acetaminophen results in increased lactate dehydrogenase activity], in Serum (PMID 28435131)
- [celastrol co-treated with coomassie Brilliant Blue] inhibits the reaction [Acetaminophen results in increased L-aspartate:2-oxoglutarate aminotransferase activity], in Serum (PMID 28435131)
- coomassie Brilliant Blue inhibits the reaction [Acetaminophen results in increased L-aspartate:2-oxoglutarate aminotransferase activity], in Serum (PMID 28435131)
- coomassie Brilliant Blue inhibits the reaction [Ovalbumin results in increased leukocyte migration involved in inflammatory response], in Lung, Lymphocytes (PMID 29545090)
- [celastrol co-treated with coomassie Brilliant Blue] inhibits the reaction [Acetaminophen results in increased lipid catabolic process], in Serum (PMID 28435131)
- coomassie Brilliant Blue inhibits the reaction [Acetaminophen results in increased lipid catabolic process], in Serum (PMID 28435131)
- coomassie Brilliant Blue inhibits the reaction [Amphetamine results in increased locomotion involved in locomotory behavior] (PMID 31729632)
- [coomassie Brilliant Blue co-treated with celastrol] inhibits the reaction [Acetaminophen results in increased necrotic cell death], in Liver (PMID 28435131)
- coomassie Brilliant Blue results in increased negative regulation of alkaline phosphatase activity, in Bone and Bones, Cell Line (PMID 31702818)
- [celastrol co-treated with coomassie Brilliant Blue] inhibits the reaction [Acetaminophen results in increased nitric oxide biosynthetic process], in Liver (PMID 28435131)
- coomassie Brilliant Blue inhibits the reaction [Acetaminophen results in increased nitric oxide biosynthetic process], in Liver (PMID 28435131)
- coomassie Brilliant Blue inhibits the reaction [[Adenosine Triphosphate results in increased activity of P2RX7 protein] which results in increased organic cation transport], in Microglia, Cell Line (PMID 23431238)
- coomassie Brilliant Blue inhibits the reaction [tcdA protein, Clostridium difficile results in increased positive regulation of inflammatory response], in Ileum (PMID 36157120)
- ALPL gene mutant form inhibits the reaction [coomassie Brilliant Blue results in increased positive regulation of neural precursor cell proliferation], in Dentate Gyrus (PMID 27466191)
- coomassie Brilliant Blue results in increased positive regulation of neural precursor cell proliferation, in Dentate Gyrus, Neural Stem Cells (PMID 27466191)
- coomassie Brilliant Blue inhibits the reaction [tcdA protein, Clostridium difficile results in increased positive regulation of neutrophil extravasation], in Ileum (PMID 36157120)
- [coomassie Brilliant Blue co-treated with celastrol] inhibits the reaction [Acetaminophen results in decreased superoxide dismutase activity], in Liver (PMID 28435131)
- coomassie Brilliant Blue inhibits the reaction [[Ovalbumin results in decreased T-helper 1 cell differentiation] which results in decreased expression of IFNG protein], in Lung (PMID 29545090)
- coomassie Brilliant Blue inhibits the reaction [[Ovalbumin results in increased T-helper 2 cell differentiation] which results in increased expression of IL4 protein], in Lung (PMID 29545090)
- coomassie Brilliant Blue affects xenobiotic transport, in Astrocytes, Cells, Cultured (PMID 18942742)
- [coomassie Brilliant Blue affects xenobiotic transport] which results in decreased uptake of YO-PRO 1, in Astrocytes, Cells, Cultured (PMID 18942742)
